A compound

## Properties
* Formula: C26H34N2O4S2
* Exact mass: 502.1960
* Mol weight: 502.69
* Sequence: 0 3md  1 Mad  2 Man  3 Cys  4 Cys  5 Mam  6 Mtm  7 Mao  8 Gly
* Type: PKNRP
* Organism: Stigmatella aurantiaca
* Gene: 0-2 mtaB [UP:Q9RFL0]; 3 mtaC [UP:Q9RFK9]; 4-5 mtaD [UP:Q9RFK8]; 6 mtaE [UP:Q9RFK7]; 7 mtaF [UP:Q9RFK6]; 8 mtaG [UP:Q9RFK5]

## Classification
* Lipids > PK  Polyketides > PK14 Non-ribosomal peptide/polyketide hybrids

Name of this compound: Myxothiazol Z
KEGG compound C15675

## Cross-references
* PubChem: 47205001
* KNApSAcK: C00028430
* NIKKAJI: J1.112.354F
